(S)-allantoin degradation in Brucella abortus biovar 1 (strain 9-941)

Class: Nitrogen metabolism

Member: Ureidoglycolate lyase, gene allA (BruAb1_0529), UniProt Q57EL6, EC 4.3.2.3
  (S)-ureidoglycolate = urea + glyoxylate [RHEA:11304]
  Cofactors: Ni(2+)
  Function: Catalyzes the catabolism of the allantoin degradation intermediate (S)-ureidoglycolate, generating urea and glyoxylate. Involved in the utilization of allantoin as nitrogen source.
  Evidence for the pathway: by sequence model
